Text mining of the figure suggests these Homo sapiens genes: IL6ST, LRPPRC, IL6, ADAM17, ADAM10, JAK1, JAK2, JAK3, TYK2, ACOX1, SOAT1, STAT1, STAT2, STAT3, STAT4, STAT6, STAT5A, STAT5B, IL6R

Caption: The IL-6/STAT3 signaling pathway. (A) In the classical IL-6 signaling pathway, IL-6 binds to mIL-6 on the cell membrane to form a complex, which induces gp130 to form a heterohexamer, which then initiates the JAK/STAT3 pathway. (B) In the trans IL-6 signaling pathway, IL-6 complexes with sIL-6R, previously generated by variable splicing of the IL-6 mRNA or as a result of IL-6R cleavage by metalloproteinase (ADAM) 10/17 or meprin metalloproteinase α/β.,, The IL-6/sIL-6R complex then complexes with gp130 via intermolecular disulfide bonds. The Box-1 and −2 domains in the cytoplasmic domain of gp130 bind and activate JAK, which phosphorylates tyrosine residues in the cytoplasmic region of gp130. The phosphorylated pTyr-X-X-Gln motif on gp130 (X = any amino acid) recruits the Src homology 2 (SH2) domain in STAT3., An adjacent JAK phosphorylates the conserved Tyr705 in STAT3, which then homodimerizes with another STAT3 via the SH2 domain. This dimer translocates to the nucleus, where it regulates expression of target genes.
Paper: Progress in Understanding the IL-6/STAT3 Pathway in Colorectal Cancer. Yan Lin, et al. Onco Targets Ther. 2020;13:13023-13032. PMC7762435, F1
Pathway figure: IL-6/STAT3 signaling pathway
